NLRP3-mediated pyroptosis in diabetic nephropathy
NLRP3-mediated pyroptosis in diabetic nephropathy. Jiayi Wan, et al. Front Pharmacol. 2022;13:998574. PMC9593054, F5

HIF-1α/NLRP3 signaling pathway is involved in the regulation of pyroptosis. (1) HIF-1α can be degraded in normoxia. (2) In hypoxia, NF-κB and PI3K/Akt/mTOR/NF-κB signaling pathway can be activated, and caspase-8 can also promote the nuclear translocation of NF-κB. (3) NF-κB directly bound to the HIF-1α promoter and enhanced its transcription. HIF-1α could modulate the activation of the NLRP3 inflammasome, and the increase in VEGF-A can also result in NLRP3 inflammasome activation. (4) HIF-2α binds directly to the Cpt1a promoter and inhibits the expression of it. HIF-2α can also regulate the H3K27me3 methylation during NLRP3 inflammasome activation. (5) Both Cpt1a and miR-129/IGF-1/PI3K/Akt/GSK3β signaling pathway can regulate the expression of ASC which is involved in the activation of NLRP3 inflammasome.

Possible Homo sapiens genes, matched automatically to the figure's text: EZH2, CPT1A, MTOR, GSK3B, IGF1, NLRP3
Possible Mus musculus genes, matched automatically to the figure's text: Ezh2, Cpt1a, Mtor, Nlrp3, Mir129
